Trimeresurus venoms
organism not stated, Comparative Toxicogenomics Database, MeSH C029748

Effects on cell and tissue processes:
- Trimeresurus venoms results in decreased sialylation, in Blood Platelets (PMID 34519865)
